Organism: Homo sapiens
Source: DisGeNet, disease

Members (3):
- DCX, MNT, PAFAH1B1

Category: Classical Lissencephaly